Activating leukocyte immunoglobulin like receptors
Organism: Homo sapiens
Source: HGNC, mainclass

Members (6):
- LILRA1, LILRA2, LILRA3, LILRA4, LILRA5, LILRA6